Rivaroxaban (JAN/USAN/INN)
KEGG drug D07086
Also called: Xarelto (TN)

Properties:
  Formula: C19H18ClN3O5S
  Exact mass: 435.0656
  Mol weight: 435.88

Efficacy:
  Antithrombotic, Factor Xa inhibitor

Targets:
  F10a

Pathways of the targets:
  Complement and coagulation cascades (hsa04610)

Networks:
  Coagulation cascade (nt06514)

Metabolism:
  Enzyme: CYP3A4, CYP2J2
  Transporter: ABCB1, ABCG2

Class:
  Blood modifier agent
  DG01950  Antithrombotic agent
  DG01662  Factor Xa inhibitor
  DG03320  Direct oral anticoagulant (DOAC)
  Metabolizing enzyme substrate
  DG02954  CYP2J2 substrate
  DG01633  CYP3A/CYP3A4 substrate
  DG02913  CYP3A4 substrate
  Transporter substrate
  DG01665  ABCB1 substrate
  DG01913  ABCG2 substrate

Classification:
  Anatomical Therapeutic Chemical (ATC) classification > B BLOOD AND BLOOD FORMING ORGANS > B01 ANTITHROMBOTIC AGENTS > B01A ANTITHROMBOTIC AGENTS > B01AF Direct factor Xa inhibitors > B01AF01 Rivaroxaban
  USP drug classification > Blood Products and Modifiers > Anticoagulants > Factor Xa Inhibitors, Direct > Rivaroxaban
  Therapeutic category of drugs in Japan > 3  Agents affecting metabolism > 33  Blood and body fluid agents > 333  Anticoagulants > 3339  Others
  Drug groups > Blood modifier agent > DG01950  Antithrombotic agent > DG01662  Factor Xa inhibitor
  Drug groups > Blood modifier agent > DG01950  Antithrombotic agent > DG03320  Direct oral anticoagulant (DOAC)
  Drug groups > Metabolizing enzyme substrate > DG02954  CYP2J2 substrate
  Drug groups > Metabolizing enzyme substrate > DG01633  CYP3A/CYP3A4 substrate > DG02913  CYP3A4 substrate
  Drug groups > Transporter substrate > DG01665  ABCB1 substrate
  Drug groups > Transporter substrate > DG01913  ABCG2 substrate
  Target-based classification of drugs > Peptidases and inhibitors > Serine peptidases > Chymotrypsin family > F10a
  New drug approvals in the USA [br08319.html] > New molecular entities and new therapeutic biological products
  New drug approvals in Europe [br08329.html] > European public assessment reports (EPAR) authorised medicine
  New drug approvals in Japan [br08318.html] > Drugs with new active ingredients
  New drug approvals in the USA, Europe and Japan [br08328.html] > Approval dates by FDA, EMA and PMDA
  Drug metabolizing enzymes and transporters [br08309.html] > Drug metabolizing enzymes
  Drug metabolizing enzymes and transporters [br08309.html] > Drug transporters

Comment:
  Prophylaxis of venous thromboembolism
  Therapeutic category: 3339
  ATC code: B01AF01
  Product: D07086<JP/US>

Cross-references:
  CAS: 366789-02-8
  PubChem: 51091428
  ChEBI: 68579
  PDB-CCD: RIV[PDBj]
  LigandBox: D07086
  J-GLOBAL: J2.395.184C
